EC 3.1.3.1: alkaline phosphatase (BRENDA) (part 6 of 13)

Ali, T.H. Existence of an acid phosphatase and two molecular forms of an alkaline phosphatase in Aspergillus terricola (2004), Egypt. J. Microbiol., 38, 115-126.
Organisms: Aspergillus terricola
Protein: alkaline phosphatase F I; alkaline phosphatase F II
Substrates and products: ADP + H2O -> ? (alkaline phosphatase F I); ADP + H2O -> ? (alkaline phosphatase F II); AMP + H2O -> adenosine + phosphate (alkaline phosphatase F I); AMP + H2O -> adenosine + phosphate (alkaline phosphatase F II); ATP + H2O -> ? (alkaline phosphatase F I); ATP + H2O -> ? (alkaline phosphatase F II); CMP + H2O -> cytidine + phosphate (alkaline phosphatase F I); CMP + H2O -> cytidine + phosphate (alkaline phosphatase F II); diphosphate + H2O -> 2 phosphate (alkaline phosphatase F I); diphosphate + H2O -> 2 phosphate (alkaline phosphatase F II); Glucose 6-phosphate + H2O -> Glucose + phosphate (alkaline phosphatase F I); Glucose 6-phosphate + H2O -> Glucose + phosphate (alkaline phosphatase F II); GMP + H2O -> guanosine + phosphate (alkaline phosphatase F I); GMP + H2O -> guanosine + phosphate (alkaline phosphatase F II); NAD+ + H2O -> ? (alkaline phosphatase F I); NAD+ + H2O -> ? (alkaline phosphatase F II); UMP + H2O -> uridine + phosphate (alkaline phosphatase F I); UMP + H2O -> uridine + phosphate (alkaline phosphatase F II)
Metals and ions: Mg2+ (activates alkaline phosphatase F I); Mg2+ (activates alkaline phosphatase F II); Mn2+ (activates alkaline phosphatase F I); Mn2+ (activates alkaline phosphatase F II); Zn2+ (activates alkaline phosphatase F I); Zn2+ (activates alkaline phosphatase F II)
Inhibitors (-): EDTA (alkaline phosphatase F I; alkaline phosphatase F II); HgCl2 (alkaline phosphatase F I; alkaline phosphatase F II); NaF (alkaline phosphatase F I; alkaline phosphatase F II)
pH optimum: 9-9.5 (alkaline phosphatase F I); 9-9.5 (alkaline phosphatase F II)
Temperature optimum: 40 °C (alkaline phosphatase F I); 40 °C (alkaline phosphatase F II)
Purification: alkaline phosphatase F I; alkaline phosphatase F II
Names used: alkaline phosphatase F I; alkaline phosphatase F II

Dhaked, R.K.; Alam, S.I.; Dixit, A.; Singh, L. Purification and characterization of thermolabile alkaline phosphatase from an Antarctic psychrotolerant Bacillus sp. P9 (2005), Enzyme Microb. Technol., 36, 855-861.
Organisms: Bacillus sp. (in: Bacteria), Bacillus sp. (in: Bacteria) P9
Specific activity: 200 µmol/min/mg [Bacillus sp. (in: Bacteria)]
Source tissue: culture supernatant [Bacillus sp. (in: Bacteria)]
pH optimum: 9 [Bacillus sp. (in: Bacteria)]
pH range: 7.5-10.5 (pH 7.5: about 45% of maximal activity, pH 10.5: about 30% of maximal activity) [Bacillus sp. (in: Bacteria)]
Temperature optimum: 40 °C [Bacillus sp. (in: Bacteria)]
Temperature range: 5-60 °C (5°C: 27% of maximal activity, 60°C: about 60% of maximal activity) [Bacillus sp. (in: Bacteria)]
Thermal stability: 60 °C (50 min, complete inactivation) [Bacillus sp. (in: Bacteria)]

Jurat-Fuentes, J.L.; Adang, M.J. Characterization of a Cry1Ac-receptor alkaline phosphatase in susceptible and resistant Heliothis virescens larvae (2004), Eur. J. Biochem., 271, 3127-3135.
Organisms: Heliothis virescens
Natural substrates and products: HcALP is a Cry1Ac binding protein
Localisation: brush border (membrane vesicles)
Source tissue: larva (brush-border membrane vesicles)
Post-translational modification: glycoprotein (N-linked oligosaccharides containing terminal N-acetylgalactosamine)
Names used: HvALP

Harada, T.; Koyama, I.; Matsunaga, T.; Kikuno, A.; Kasahara, T.; Hassimoto, M.; Alpers, D.H.; Komoda, T. Characterization of structural and catalytic differences in rat intestinal alkaline phosphatase isozymes (2005), FEBS J., 272, 2477-2486.
Organisms: Rattus norvegicus
Substrates and products: 4-nitrophenyl phosphate + H2O -> 4-nitrophenol + phosphate
Metals and ions: the SWISS-MODEL program is used to construct a model of isoenzyme rIAP-I. Analysis of the active site of the enzyme and the effect of various combinations of metals at the active site. The model shows the possibility of a Zn triad at the metal-binding position of the active site in rIAP-I; the SWISS-MODEL program is used to construct a model of isoenzyme rIAP-II. Analysis of the active site of the enzyme and the effect of various combinations of metals at the active site
Source tissue: intestine
Names used: rIAP-I; rIAP-II

Fadiloglu, S.; Erkmen, O.; Sekeroglu, G. Thermal and carbon dioxide inactivation of alkaline phosphatase in buffer and milk (2004), Food Technol. Biotechnol., 42, 27-32.
Organisms: Bos taurus
Substrates and products: 4-nitrophenyl phosphate + H2O -> 4-nitrophenol + phosphate
Inhibitors (-): CO2 (enzyme in buffer can be inactivated by COS treatment at atmospheric pressure, increasing inactivation, when temperature increases from 20°C to 50°C, 16% loss of activity after 30 min at 20°C, 81% loss of activity after 30 min at 50°C. Change in activity dependent on CO2 treatment is not observed in raw milk mainly due to strong buffering capacity of milk)
Source tissue: intestinal mucosa
Thermal stability: 50 °C (88% loss of activity after 55 min in glycine buffer, 72% loss of activity after 120 min in pasteurized milk); 60 °C (complete inactivation after 50 min in glycine buffer, 15% loss of activity after 120 min in pasteurized milk); 70 °C (complete inactivation after 20 min in glycine buffer, complete inactivation after 40 min in pasteurized milk); 80 °C (complete inactivation after 4 min in glycine buffer, complete inactivation after 10 min in pasteurized milk)

Chen, H.T.; Xie, L.P.; Yu, Z.Y.; Xu, G.R.; Zhang, R.Q. Chemical modification studies on alkaline phosphatase from pearl oyster (Pinctada fucata): a substrate reaction course analysis and involvement of essential arginine and lysine residues at the active site (2005), Int. J. Biochem. Cell Biol., 37, 1446-1457.
Organisms: Pinctada fucata
Substrates and products: p-nitrophenyl phosphate + H2O -> p-nitrophenol + phosphate
Inhibitors (-): 2,4,6-Trinitrobenzenesulfonic acid (enzyme loses 80% of its initial activity after incubation for 30 min with 1.0 mM 2,4,6-trinitrobenzenesulfonic acid in bicarbonate buffer, pH 9.0 at 25°C. Increasing concentration can not result in more loss of activity); Phenylglyoxal (1.0 mM, complete irreversible inactivation after 30 min in bicarbonate buffer, pH 9.0, at 25°C)

Sariri, R.; Ghanadzadesh, A.; Liali, E.; Sajedi, R.H. The inhibitory effect of alcohols on alkaline phosphatase activity (2005), Int. J. Chem. Sci., 3, 16-22.
Organisms: Bos taurus
Protein: calf
Substrates and products: p-nitrophenyl phosphate + H2O -> p-nitrophenol + phosphate
Inhibitors (-): butanol (reversible noncompetitive); ethanol (reversible noncompetitive); ethylene glycol (reversible noncompetitive); glutathione (strong); Propanol (reversible noncompetitive)

Nikolic-Hughes, I.; O'Brien, P.J.; Herschlag, D. Alkaline phosphatase catalysis is ultrasensitive to charge sequestered between the active site zinc ions (2005), J. Am. Chem. Soc., 127, 9314-9315.
Organisms: Escherichia coli
Substrates and products: bis(p-nitrophenyl)phosphate + H2O -> ?; methyl p-nitrophenyl phosphate + H2O -> methanol + p-nitrophenol + phosphate; methyl p-nitrophenyl phosphorothioate + H2O -> methanol + p-nitrophenol + phosphorothioate; p-nitrophenyl phosphate + H2O -> p-nitrophenol + phosphate; p-nitrophenyl sulfate + H2O -> p-nitrophenol + sulfate
Metals and ions: Zn2+ (the enzyme employs a binuclear metallocenter of two Zn2+ ions approximately 4 A apart to facilitate catalysis of phosphate monoester hydrolysis. Alkaline phosphatase catalysis is ultrasensitive to charge sequestered between the active site zinc ions)

Kojima, M.; Ayabe, K.; Ueda, H. Importance of terminal residues on circularly permutated Escherichia coli alkaline phosphatase with high specific activity (2005), J. Biosci. Bioeng., 100, 197-202.
Organisms: Escherichia coli
Protein: phoA (P00634)
Substrates and products: p-nitrophenyl phosphate + H2O -> p-nitrophenol + phosphate
Variants: alkaline phosphatase is subject to circular permutation with its novel termini at the loops near the active site, and the original termini are linked by a flexible linker. While a permutant with the termini at original residues 407 and 408 is not active, a permutant with termini at residues 90 and 94 shows significant activity. Also the addition of a randomized residue at position 91 and 93 as well as outer peptide epitopes yields several mutants with specific activity comparable to the wild-type enzyme with similar outer peptides
Cloning: circularly permutated alkaline phosphatase, expression in Escherichia coli
Purification: recombinant circularly permutated alkaline phosphatase
Names used: PHOA

Pinoni, S.A.; Lopez Mananes, A.A. Alkaline phosphatase activity sensitive to environmental salinity and dopamine in muscle of the euryhaline crab Cyrtograpsus angulatus (2004), J. Exp. Mar. Biol. Ecol., 307, 35-46.
Organisms: Cyrtograpsus angulatus
Natural substrates and products: could be a component of muscle regulatory mechanism at the biochemical level secondary to hyper-regulation of Chasmagnathus granulatus
Inhibitors (-): dopamine (0.1 mM); EDTA (IC50: 2.26 mM)
IC50: 2.26 mM for EDTA (IC50: 2.26 mM)
Source tissue: muscle (chela muscle)

Pinoni, S.A.; Goldemberg, A.L.; Lopez Mananes, A.A. Alkaline phosphatase activities in muscle of the euryhaline crab Chasmagnathus granulatus: Response to environmental salinity (2005), J. Exp. Mar. Biol. Ecol., 326, 217-226.
Organisms: Neohelice granulata
Protein: levamisole-insensitive alkaline phosphatase activity; levamisole-sensitive alkaline phosphatase activity
Natural substrates and products: levamisole-insensitive alkaline phosphatase activity could be a component of muscle regulatory mechanism at the biochemical level secondary to hyper-regulation of Chasmagnathus granulatus
Inhibitors (-): Cu2+ (1.0 mM, 82% inhibition, levamisole-insensitive alkaline phosphatase activity; 1.0 mM, almost complete inhibition, levamisole-sensitive alkaline phosphatase activity); enzyme is sensitive to environmental salinity
Source tissue: muscle (chela muscle, levamisole-sensitive alkaline phosphatase activity); muscle (chela muscle. Levamisole-insensitive alkaline phosphatase activity)
pH optimum: 7.4-8 (levamisole-sensitive alkaline phosphatase activity); 7.7 (levamisole-insensitive alkaline phosphatase activity)

Yu Plisova, E.; Balabanova, L.A.; Ivanova, E.P.; Kozhemyako, V.B.; Mikhailov, V.V.; Agafonova, E.V.; Rasskazov, V.A. A highly active alkaline phosphatase from the marine bacterium cobetia (2005), Mar. Biotechnol., 7, 173-178.
Organisms: Cobetia marina, Cobetia marina KMM MC-296
Substrates and products: 2',3-AMP + H2O -> ? (20% of activity with p-nitrophenyl phosphate) [Cobetia marina]; 5'-AMP + H2O -> adenosine + phosphate (90% of activity with p-nitrophenyl phosphate) [Cobetia marina, Cobetia marina KMM MC-296]; 5'-CMP + H2O -> cytidine + phosphate (80% of activity with p-nitrophenyl phosphate) [Cobetia marina]; 5'-dCMP + H2O -> deoxycytidine + phosphate (80% of activity with p-nitrophenyl phosphate) [Cobetia marina]; 5'-GMP + H2O -> guanosine + phosphate (40% of activity with p-nitrophenyl phosphate) [Cobetia marina]; 5'-UMP + H2O -> uridine + phosphate (30% of activity with p-nitrophenyl phosphate) [Cobetia marina, Cobetia marina KMM MC-296]; ADP + H2O -> ? (20% of activity with p-nitrophenyl phosphate) [Cobetia marina, Cobetia marina KMM MC-296]; alpha-glycerophosphate + H2O -> glycerol + phosphate (60% of activity with p-nitrophenyl phosphate) [Cobetia marina]; ATP + H2O -> ? (10% of activity with p-nitrophenyl phosphate) [Cobetia marina, Cobetia marina KMM MC-296]; beta-glycerophosphate + H2O -> glycerol + phosphate (20% of activity with p-nitrophenyl phosphate) [Cobetia marina, Cobetia marina KMM MC-296]; NADP+ + H2O -> ? (20% of activity with p-nitrophenyl phosphate) [Cobetia marina]; p-nitrophenyl phosphate + H2O -> p-nitrophenol + phosphate [Cobetia marina]; UDP-glucose + H2O -> ? (20% of activity with p-nitrophenyl phosphate) [Cobetia marina]
Metals and ions: K+ (0.1 M, stimulates) [Cobetia marina]; Na+ (0.1 M, stimulates) [Cobetia marina]
Inhibitors (-): 2-mercaptoethanol (10 mM, 70% decrease in activity) [Cobetia marina]; Cd2+ (5 mM, 30% inhibition) [Cobetia marina]; Co2+ (5 mM, 60% inhibition) [Cobetia marina]; Cu2+ (5 mM, 40% inhibition) [Cobetia marina]; dithiothreitol (10 mM, 95% decrease in activity) [Cobetia marina]; glycerol (concentrations of 10%, 20% and 40% inhibit the activity by 35%, 60%, and 90%) [Cobetia marina]; iodoacetamide and NaN3 at 2-10 mM concentration have no effect on activity [Cobetia marina]; Ni2+ (5 mM, 27% inhibition) [Cobetia marina]; p-chloromercuribenzoate (0.1-0.2 mM, 85%-100% inhibition) [Cobetia marina]; Zn2+ (5 mM, complete inhibition) [Cobetia marina]
Subunits: monomer (1 * 55000, SDS-PAGE) [Cobetia marina]
Molecular weight: 55000 Da (1 * 55000, SDS-PAGE) [Cobetia marina]; 62000 Da (gel filtration) [Cobetia marina]
pH optimum: 10.3 [Cobetia marina]
pH range: 9.9-10.7 (about 50% of maximal activity at pH 9.9 and pH 10.7) [Cobetia marina]
pI: 4.5 (chromatofocusing) [Cobetia marina]
pH stability: 5 (15 min, 20% loss of activity) [Cobetia marina]; 6 (15 min, 10% loss of activity) [Cobetia marina]; 7-11 (15 min, stable) [Cobetia marina]
Thermal stability: 50 °C (stable up to, 15 min) [Cobetia marina]; 55 °C (15 min, about 20% loss of activity) [Cobetia marina]; 58 °C (15 min, about 55% loss of activity) [Cobetia marina]

Brun-Heath, I.; Taillandier, A.; Serre, J.L.; Mornet, E. Characterization of 11 novel mutations in the tissue non-specific alkaline phosphatase gene responsible for hypophosphatasia and genotype-phenotype correlations (2005), Mol. Genet. Metab., 84, 273-277.
Organisms: Homo sapiens
Natural substrates and products: hypophosphatasia is an inherited disorder caused by mutations in the bone alkaline phosphatase gene
Variants: A16V (in combination with P275T the mutation causes infantile hypophosphatasia, 7.2% of wild-type activity); M278T (lethal mutation, 8.5% of wild-type activity); characterization of 11 novel mutations in the tissue non-specific alkaline phosphatase gene responsible for hypophosphatasia and genotype-phenotype correlations; P275T (in combination with A16V mutation causes infantile hypophosphatasia, 4% of wild-type activity); R119H (in combination with Y280D the mutation causes childhood hypophosphatasia, 33.4% of wild-type activity); R206W (lethal mutation, 2.8% of wild-type activity); R255H (mutation (homozygote) causes infantile hypophosphatasia, 6.8% of wild-type activity); T394 (lethal mutation, 0.3% of wild-type activity); Y280D (in combination with R119H the mutation causes childhood hypophosphatasia, 1.3% of wild-type activity)

Nishioka, T.; Tomatsu, S.; Gutierrez, M.A.; Miyamoto, K.I.; Trandafirescu, G.G.; Lopez, P.L.; Grubb, J.H.; Kanai, R.; Kobayashi, H.; Yamaguchi, S.; Gottesman, G.S.; Cahill, R.; Noguchi, A.; Sly, W.S. Enhancement of drug delivery to bone: Characterization of human tissue-nonspecific alkaline phosphatase tagged with an acidic oligopeptide (2006), Mol. Genet. Metab., 88, 244-255.
Organisms: Homo sapiens
Natural substrates and products: hypophosphatasia is caused by deficiency of activity of the tissue-nonspecific alkaline phosphatase, resulting in a defect of bone mineralization
Application: medicine (hypophosphatasia is caused by deficiency of activity of the tissue-nonspecific alkaline phosphatase, resulting in a defect of bone mineralization. Anchorless enzymes tagged with an acidic oligopeptide are delivered efficiently to bone and function bioactively in bone mineralization, at least in vivo. Potential advantages for use of these tagged enzymes in enzyme replacement theraphy for hypophosphatasia)
Names used: tissue-nonspecific alkaline phosphatase; TNSALP

Yang, K.; Metcalf, W.W. A new activity for an old enzyme: Escherichia coli bacterial alkaline phosphatase is a phosphite-dependent hydrogenase (2004), Proc. Natl. Acad. Sci. USA, 101, 7919-7924.
Organisms: Escherichia coli
Substrates and products: 4-nitrophenyl phosphate + H2O -> 4-nitrophenol + phosphate; the enzyme catalyzes the oxidation of phosphite to phosphate and molecular H2: H2PO3 + H2O = H3PO4 + H2
Names used: BAP

Chen, Y.H.; Chang, T.C.; Chang, G.G. Functional expression, purification, and characterization of the extra stable human placental alkaline phosphatase in the Pichia pastoris system (2004), Protein Expr. Purif., 36, 90-99.
Organisms: Homo sapiens
Protein: ALPP (P05187)
Substrates and products: p-nitrophenyl phosphate + H2O -> p-nitrophenol + phosphate
Specific activity: 578 µmol/min/mg
Source tissue: placenta
Subunits: dimer
Molecular weight: 146000 Da (gel filtreation)
Stability: 24 h incubation is necessary for reaching an unfolding equilibrium, dimeric enzyme does not show any sign of dissociation up to a urea concentration of 4 M
Storage: -20°C, 18% loss of activity after 2 years
Cloning: expression in Pichia pastoris
Purification: recombinant
Names used: PLAP

Li, J.; Xu, L.; Yang, F. Expression and characterization of recombinant thermostable alkaline phosphatase from a novel thermophilic bacterium Thermus thermophilus XM (2007), Acta Biochim. Biophys. Sin., 39, 844-850.
Organisms: Thermus thermophilus, Thermus thermophilus XM
Protein: Q153J0 [Thermus thermophilus, Thermus thermophilus XM]
Substrates and products: 4-nitrophenyl phosphate + H2O -> 4-nitrophenol + phosphate [Thermus thermophilus, Thermus thermophilus XM]
Metals and ions: Co2+ (0.1 mM, 2.4fold increase in activity) [Thermus thermophilus]; Fe2+ (0.1 mM, 1.25fold increase in activity) [Thermus thermophilus]; Mg2+ (0.1 mM, 1.3fold increase in activity. 2 mM, 1.6fold increase in activity) [Thermus thermophilus]; Mn2+ (0.1 mM, 1.3fold increase in activity) [Thermus thermophilus]
Inhibitors (-): Ca2+ (2 mM, 16% inhibition) [Thermus thermophilus]; Co2+ (2 mM, 25% inhibition) [Thermus thermophilus]; Cu2+ (2 mM, 29% inhibition) [Thermus thermophilus]; Fe2+ (2 mM, 89% inhibition) [Thermus thermophilus]; Mn2+ (2 mM, 32% inhibition) [Thermus thermophilus]; Zn2+ (2 mM, 51% inhibition) [Thermus thermophilus]
KM: 0.034 mM for 4-nitrophenyl phosphate (75°C) [Thermus thermophilus]
Subunits: x * 54700, calculated from sequence [Thermus thermophilus]
Molecular weight: 54700 Da (x * 54700, calculated from sequence) [Thermus thermophilus]
pH optimum: 12 [Thermus thermophilus]
pH range: 11-12.5 (11.0: about 50% of maximal activity, pH 12.5: about 65% of maximal activity) [Thermus thermophilus]
Temperature optimum: 75-80 °C [Thermus thermophilus]
Temperature range: 45-90 °C (45°C: about 50% of maximal activity, 90°C: about 70% of maximal activity) [Thermus thermophilus]
Thermal stability: 50 °C (270 min, about 10% loss of activity) [Thermus thermophilus]; 80 °C (retains more than 50% activity after incubating for 6 h at 80ºC) [Thermus thermophilus]; 95 °C (60 min, about 45% loss of activity) [Thermus thermophilus]
Cloning: expressed as a His6-tagged fusion protein in Escherichia coli [Thermus thermophilus]

Akiba, Y.; Mizumori, M.; Guth, P.H.; Engel, E.; Kaunitz, J.D. Duodenal brush border intestinal alkaline phosphatase activity affects bicarbonate secretion in rats (2007), Am. J. Physiol. Gastrointest. Liver Physiol., 293, G1223-G1233.
Organisms: Rattus norvegicus
Inhibitors (-): D-Cys (10 mM); glycerol phosphate; L-Cys; L-Phe (maximal ainhibition at 1 mM. D-Phe has no effect); levamisole (inhibits brush border membrane enzyme activity in the upper villus but is less effective in the middle villus and has no effect on alkaline phosphatase activity in the mucus gel)
Source tissue: duodenum (villous surface. HCO3- secretion increases alkaline phosphatase activity by increasing local pH at its catalytic site. Alkaline phosphatase hydrolyzes luminal phosphates, presumably ATP, which increases HCO3- secretion via activation of P2 receptors)
pH optimum: 7-8.5
Application: analysis (development of a simple in situ duodenal alkaline phosphatase activity assay based on the fluorogenic substrate ELF)

Ali, A.T.; Penny, C.B.; Paiker, J.E.; Psaras, G.; Ikram, F.; Crowther, N.J. The relationship between alkaline phosphatase activity and intracellular lipid accumulation in murine 3T3-L1 cells and human preadipocytes (2006), Anal. Biochem., 354, 247-254.
Organisms: Homo sapiens, Mus musculus
Natural substrates and products: strong correlations between ALP activity and lipid accumulation. These data suggest that ALP and fat storage are tightly linked during preadipocyte maturation [Mus musculus, Homo sapiens]
Inhibitors (-): histidine [Homo sapiens, Mus musculus]
Source tissue: 3T3-L1 cell (activity increases during adipogenesis) [Mus musculus]; preadipocyte (activity increases during adipogenesis) [Homo sapiens]
Application: analysis (ALP and fat storage are tightly linked during preadipocyte maturation. Measurement of ALP activity may be a sensitive and rapid technique for the quantification of intracellular lipid accumulation) [Mus musculus, Homo sapiens]
Names used: ALP [Mus musculus, Homo sapiens]

Muginova, S.V.; Zhavoronkova, A.M.; Polyakov, A.E.; Shekhovtsova, T.N. Application of alkaline phosphatases from different sources in pharmaceutical and clinical analysis for the determination of their cofactors; zinc and magnesium ions (2007), Anal. Sci., 23, 357-363.
Organisms: Gallus gallus, Phoca groenlandica
Substrates and products: p-nitrophenyl phosphate + H2O -> p-nitrophenol + phosphate [Gallus gallus, Phoca groenlandica]
Metals and ions: Mg2+ (activates) [Gallus gallus, Phoca groenlandica]
Inhibitors (-): Zn2+ [Gallus gallus, Phoca groenlandica]
Source tissue: intestine [Gallus gallus, Phoca groenlandica]
Application: analysis (simple, rapid, sensitive, and selective enzymatic procedures for determining zinc and magnesium based on their inhibiting and activating effects on the catalytic activity of alkaline phosphatases) [Gallus gallus, Phoca groenlandica]

Helianti, I.; Okubo, T.; Morita, Y.; Tamiya, E. Characterization of thermostable native alkaline phosphatase from an aerobic hyperthermophilic archaeon, Aeropyrum pernix K1 (2007), Appl. Microbiol. Biotechnol., 74, 107-112.
Organisms: Aeropyrum pernix
Substrates and products: 4-nitrophenyl phosphate + H2O -> 4-nitrophenol + phosphate; adenosine 5'-diphosphate + H2O -> AMP + phosphate (77% of the activity with 4-nitrophenyl phosphate); adenosine 5'-triphosphate + H2O -> AMP + phosphate (61% of the activity with 4-nitrophenyl phosphate); D-fructose 1,6-diphosphate + H2O -> ? (52% of the activity with 4-nitrophenyl phosphate); D-fructose 6-phosphate + H2O -> D-fructose + phosphate (36% of the activity with 4-nitrophenyl phosphate); D-glucose 1-phosphate + H2O -> D-glucose + phosphate (32% of the activity with 4-nitrophenyl phosphate); D-glucose 6-phosphate + H2O -> D-glucose + phosphate (60% of the activity with 4-nitrophenyl phosphate); glycerophosphate + H2O -> glycerol + phosphate (63% of the activity with 4-nitrophenyl phosphate)
Metals and ions: Ba2+ (2 mM, 2.2fold increase in activity); Ca2+ (2 mM, 4.95fold increase in activity); Co2+ (2 mM, 2.6fold increase in activity); Fe2+ (2 mM, 2.8fold increase in activity); Mg2+ (2 mM, 4.3fold increase in activity); Ni2+ (2 mM, 1-3fold increase in activity); Sr2+ (2 mM, 4fold increase in activity); Zn2+ (2 mM, 2.1fold increase in activity)
Inhibitors (-): Cu2+ (2 mM, 21% inhibition); Mn2+ (2 mM, 24% inhibition)
Specific activity: 427 µmol/min/mg
Subunits: dimer (2 * 40000, SDS-PAGE)
Molecular weight: 40000 Da (2 * 40000, SDS-PAGE); 75000 Da (gel filtration)
pH optimum: 10
pH range: 8-11 (pH 8.0: about 70% of maximal activity, pH 11.0: about 30% of maximal activity)
Temperature optimum: 95 °C
Thermal stability: 65 °C (5.5 h, 15% loss of activity); 90 °C (5.5 h, 24% loss of activity. Half-life: 562 min); 100 °C (2.5 h, 33% loss of activity. Half-life: 363 min)
Stability: Mg2+ increases stability

Hoylaerts, M.F.; Ding, L.; Narisawa, S.; Van Kerckhoven, S.; Millan, J.L. Mammalian alkaline phosphatase catalysis requires active site structure stabilization via the N-terminal amino acid microenvironment (2006), Biochemistry, 45, 9756-9766.
Organisms: Homo sapiens
Protein: ALPP (P05187)
Source tissue: placenta
Variants: deletion of five and nine N-terminal amino acis in TNAP reduced and abolished AP activity, respectively. The N-terminal amino acid deletions affects the rate of substrate catalysis (kcat), with a minor effect on the Michaelis constant; deletion of nine N-terminal amino acid residues in PLAP reducs its AP activity and heat stability, while deletion of 25 amino acids results in an inactive enzyme. The N-terminal amino acid deletions affect the rate of substrate catalysis (kcat), with a minor effect on the Michaelis constant
Names used: PLAP; TNAP

Asgeirsson, B.; Adalbjoernsson, B.V.; Gylfason, G.A. Engineered disulfide bonds increase active-site local stability and reduce catalytic activity of a cold-adapted alkaline phosphatase (2007), Biochim. Biophys. Acta, 1774, 679-687.
Organisms: Vibrio sp.
Substrates and products: 4-nitrophenyl phosphate + H2O -> 4-nitrophenol + phosphate
Inhibitors (-): phosphate (competitive)
Ki: 0.027 mM for phosphate (25°C, pH 8.0, mutant enzyme G51C); 0.03 mM for phosphate (25°C, pH 8.0, mutant enzyme I50C); 0.034 mM for phosphate (25°C, pH 8.0, mutant enzyme S52C); 0.1 mM for phosphate (25°C, pH 8.0, mutant enzyme S53C); 0.1 mM for phosphate (25°C, pH 8.0, wild-type enzyme)
KM: 0.039 mM for 4-nitrophenyl phosphate (25°C, pH 8.0, mutant enzyme G51C); 0.046 mM for 4-nitrophenyl phosphate (25°C, pH 8.0, mutant enzyme I50C); 0.058 mM for 4-nitrophenyl phosphate (25°C, pH 8.0, mutant enzyme S52C); 0.059 mM for 4-nitrophenyl phosphate (25°C, pH 8.0, mutant enzyme S53C); 0.11 mM for 4-nitrophenyl phosphate (25°C, pH 8.0, wild-.type enzyme)
kcat: 132 s-1 for 4-nitrophenyl phosphate (25°C, pH 8.0, mutant enzyme G51C); 204 s-1 for 4-nitrophenyl phosphate (25°C, pH 8.0, mutant enzyme S52C); 217 s-1 for 4-nitrophenyl phosphate (25°C, pH 8.0, mutant enzyme S53C); 350 s-1 for 4-nitrophenyl phosphate (25°C, pH 8.0, mutant enzyme I50C); 2086 s-1 for 4-nitrophenyl phosphate (25°C, pH 8.0, wild-type enzyme)
Localisation: extracellular
Variants: G51C (kcat for 4-nitrophenyl phosphate is 15.8fold lower than wild-type enzyme. Km-value for 4-nitrophenyl phosphate is 2.8fold lower than wild-type value); I50C (kcat for 4-nitrophenyl phosphate is 6fold lower than wild-type enzyme. Km-value for 4-nitrophenyl phosphate is 2.4fold lower than wild-type value); S52C (kcat for 4-nitrophenyl phosphate is 10.2fold lower than wild-type enzyme. Km-value for 4-nitrophenyl phosphate is 1.9fold lower than wild-type value); S53C (kcat for 4-nitrophenyl phosphate is 9.6fold lower than wild-type enzyme. Km-value for 4-nitrophenyl phosphate is 1.9fold lower than wild-type value)
Thermal stability: 20 °C (30 min, 50% loss of wild-type activity at 19.5°C)
Cloning: expression in Escherichia coli

Reilly, G.C.; Radin, S.; Chen, A.T.; Ducheyne, P. Differential alkaline phosphatase responses of rat and human bone marrow derived mesenchymal stem cells to 45S5 bioactive glass (2007), Biomaterials, 28, 4091-4097.
Organisms: Homo sapiens, Rattus norvegicus
Source tissue: mesenchymal stem cell (elevated levels of alkaline phosphatase activity when grown on 45S5 bioactive glass as compared to standard tissue culture plastic. Similarly, exposure to the dissolution products of 45S5 elevates alkaline phosphatase activity and other osteogenic markers in these cells) [Rattus norvegicus]; mesenchymal stem cell (human mesenchymal stem cells produce markedly less alkaline phosphatase activity than rat mesenchymal stem cell, regardless of cell culture conditions. No difference in alkaline phosphatase activity between human MSCs grown on 45S5 bioactive glass or tissue culture plastic, in samples from five different orthopaedic patients, regardless of culture media composition) [Homo sapiens]

Fernandes, J.; Amorim, R.; Azevedo, I.; Martins, M.J. In vitro modulation of alkaline phosphatase activity of Saccharomyces cerevisiae grown in low or high phosphate medium (2008), Braz. J. Med. Biol. Res., 41, 41-46.
Organisms: Saccharomyces cerevisiae
Natural substrates and products: the product of the PHO8 gene is repressible by phosphate in the medium
Substrates and products: p-nitrophenyl phosphate + H2O -> p-nitrophenol + phosphate
Activators (+): beta-estradiol (concentration dependent activation of alkaline phosphatase grown in low phosphate medium); cholesterol (concentration dependent activation of alkaline phosphatase grown in low phosphate medium); L-homoarginine (5 mM, activation of alkaline phosphatase grown in high phosphate medium to 186% of the control value, alkaline phosphatase grown in low phosphate medium is activated to 166% of control); L-Leu (5 mM, activation of alkaline phosphatase grown in high phosphate medium to 155% of the control value); L-Phe (5 mM, activation of alkaline phosphatase grown in high phosphate medium to 168% of the control value); levamisole (1 mM, activation of alkaline phosphatase grown in high phosphate medium to 122% of the control value); progesterone (concentration dependent activation of alkaline phosphatase grown in low phosphate medium)
Inhibitors (-): corticosterone (5 mM, 90% inhibition of alkaline phosphatase grown in high phosphate medium, no effect is observed with alkaline phosphatase grown in low phosphate medium); vanadate (1 mM, 22% inhibition of alkaline phosphatase grown in high phosphate medium)
Names used: PHO13; PHO8

Iino, N.; Matsunaga, T.; Harada, T.; Igarashi, S.; Koyama, I.; Komoda, T. Comparative characterization of pulmonary surfactant aggregates and alkaline phosphatase isozymes in human lung carcinoma tissue (2007), Cell Tissue Res., 328, 355-363.
Organisms: Homo sapiens
Source tissue: lung (non-carcinoma tissue. Liver type alkaline phosphatesse AP is detected in the heavy and light surfactant aggregates from both non-carcinoma and squamous carcinoma tissues, but not in heavy surfactant aggregates from adenocarcinoma tissues. A larger amount of bone type alkaline phosphatase is found in light surfactant aggregate fractions from squamous cell carcinomas than those from adenocarcinoma tissues or noncarcinoma tissues from patients with either type of cancer); lung cancer cell; non-small cell lung cancer cell; squamous cell carcinoma cell (non-carcinoma tissue. Liver type alkaline phosphatesse AP is detected in the heavy and light surfactant aggregates from both non-carcinoma and squamous carcinoma tissues, but not in heavy surfactant aggregates from adenocarcinoma tissues. A larger amount of bone type alkaline phosphatase is found in light surfactant aggregate fractions from squamous cell carcinomas than those from adenocarcinoma tissues or noncarcinoma tissues from patients with either type of cancer)

Iida, M.; Ihara, S.; Matsuzaki, T. Hair cycle-dependent changes of alkaline phosphatase activity in the mesenchyme and epithelium in mouse vibrissal follicles (2007), Dev. Growth Differ., 49, 185-195.
Organisms: Mus musculus, Mus musculus C57BL/6N
Protein: C57BL/6-N mice [Mus musculus, Mus musculus C57BL/6N]
Source tissue: vibrissal follicle (restricted mesenchymal and epithelial regions. Its localization and strength changes during the hair cycle. Activity in the dermal papilla is moderate in very early anagen, reaches a maximal level in early anagen, decreases at the proximal region of dermal papilla after mid anagen, and is kept at a low level during catagen. The bulbar dermal sheath shows intense alkaline phosphatase activity only in early anagen. Most bulbar epithelium does not show alkaline phosphatase activity, germinative epidermal cells that are adjacent to the alkaline phosphatase-negative dermal papilla cells become alkaline phosphatase-positive in mid anagen and rearrange in a single layer so as to encapsulate the dermal papilla in mid catagen. During catagen, the outermost layer of bulbar epithelium becomes alkaline phosphatase-positive, which could be follicular epithelial precursors migrating from the bulge. Before the initiation of hair formation, alkaline phosphatase activity in the bulbar epithelium rapidly decreases and that in dermal papilla increases. These dynamic changes of alkaline phosphatase expression might be related to functions of the dermal papilla in hair induction and also to reconstruction of the bulbar structure during the hair cycle) [Mus musculus]